ATPase inhibitor, mitochondrial
KEGG ortholog K22255
Symbol: ATPIF1

## Functional classification
* KEGG Orthology (KO) > Brite Hierarchies > Protein families: genetic information processing > Membrane trafficking
* Membrane trafficking > Autophagy > Mitophagy > Other mitophagy associated  proteins

## Genes in model organisms
* Homo sapiens (human): ATP5IF1
* Mus musculus (house mouse): Atp5if1
* Drosophila melanogaster (fruit fly): CG13551, CG34423, apt
* Caenorhabditis elegans (nematode): mai-2, mai-1
* Saccharomyces cerevisiae (budding yeast): STF1, INH1
* Arabidopsis thaliana (thale cress): AT5G04750
* Rattus norvegicus (rat): Atp5if1
* Danio rerio (zebrafish): atp5if1a, atp5if1b
* Schizosaccharomyces pombe (fission yeast): inh1
* Oryza sativa japonica (Japanese rice): B1136H02.6, OsIF1-1

## Cross-references
* GO: 0042030 0051117

## References
* Ichikawa N et al. Nucleotide sequence of cDNA coding the mitochondrial precursor protein of the ATPase inhibitor from humans. Biosci Biotechnol Biochem 63:2225-7 (1999) doi:10.1271/bbb.63.2225
